neurotrypsin
KEGG ortholog K09624
Symbol: PRSS12
EC: 3.4.21.-

Diseases:
Autosomal recessive intellectual developmental disorder (H00768)

Functional classification:
KEGG Orthology (KO) > Brite Hierarchies > Protein families: metabolism > Peptidases and inhibitors
Peptidases and inhibitors > Serine peptidases > Family S1: chymotrypsin family

Genes in model organisms:
Homo sapiens (human): PRSS12
Mus musculus (house mouse): Prss12
Rattus norvegicus (rat): Prss12
Danio rerio (zebrafish): si:ch211-51a6.2, prss12, si:ch73-127m5.1

References:
Mitsui S et al. A mental retardation gene, motopsin/neurotrypsin/prss12, modulates hippocampal function and social interaction. Eur J Neurosci 30:2368-78 (2009) doi:10.1111/j.1460-9568.2009.07029.x
Proba K et al. Cloning and sequencing of the cDNA encoding human neurotrypsin. Biochim Biophys Acta 1396:143-7 (1998) PMID:9540828
